MNXR184832: cellulose-polysulfatase

Reaction: 2 H(+) + 2 sulfate + 6-O-sulfate-cellulose = CPD-13005 + 2 H2O
Mass and charge balanced.
EC numbers: 3.1.6.7 (cellulose-polysulfatase)

The same reaction in each source database:
- ModelSEED rxn42875: 2 H2O + CPD-13005 = 2 Sulfate + 2 H+ + 6-O-sulfate-cellulose
